Dynein-dynactin complex
Mus musculus, CORUM

Functions: cytoskeleton-dependent intracellular transport
Purification: cosedimentation through density gradients
Reference: PMID 18094236

Subunits (3):
- Dctn1 (dynactin 1): Dynactin subunit 1
- Dctn2 (dynactin 2): Dynactin subunit 2
- Dync1i1 (dynein cytoplasmic 1 intermediate chain 1): Cytoplasmic dynein 1 intermediate chain 1
